MAP1S
Organism: Homo sapiens
Identifier: Q66K74
Protein name: Microtubule-associated protein 1S

Regulation collected from pathway and interaction resources:
- CDKL5 (Cyclin-dependent kinase-like 5) acts on MAP1S [PhosphoSite, Sparser; PMID 30266825]
- CUL3 (Cullin-3) inhibits MAP1S [SIGNOR; PMID 18680552]
- Signalling regulators without a cited paper, each acts on MAP1S: CDKL2 [PhosphoSite]
- Phosphorylation at Ser900 by CDKL5 [PhosphoSite, Sparser; PMID 30266825]; CDKL2 [PhosphoSite]
- Binding partners, no direction known: BPY2B [HPRD, Lit-BM-17, SPIKE; PMID 14627543]; LRPPRC [BioGRID, HINT, HPRD; PMID 11827465, 15907802]; RASSF1 [BioGRID, HINT, HPRD, Lit-BM-17; PMID 15753381, 15205320, 24366813, 33961781, 26186194]; SOCS3 [Lit-BM-17, SPIKE; PMID 19027008]

Intercellular roles and location: intracellular